MNXR147837: nucleoside:purine(pyrimidine) deoxy-D-ribosyltransferase

Reaction: thymine (MNXM1369302) + a 2'-deoxyribonucleoside (MNXM734511) = thymidine (MNXM420) + nucleobase (MNXM65016)
Not balanced or not checked.
Compounds:
- thymine (MNXM1369302; chebi:17821), C5H6N2O2, charge 0, SMILES CC1=CNC(=O)NC1=O
- a 2'-deoxyribonucleoside (MNXM734511; chebi:18274), C5H9O3*, charge 0, SMILES [*][C@H]1C[C@H](O)[C@@H](CO)O1
- thymidine (MNXM420; chebi:17748), C10H14N2O5, charge 0, SMILES CC1=CN([C@H]2C[C@H](O)[C@@H](CO)O2)C(=O)NC1=O
- nucleobase (MNXM65016; chebi:18282)
EC numbers: 2.4.2.6 (nucleoside deoxyribosyltransferase)

The same reaction in each source database:
- KEGG R02806 (nucleoside:purine(pyrimidine) deoxy-D-ribosyltransferase): Thymidine + Base <=> Deoxynucleoside + Thymine
